Caption: Antibiotics targeting LpxC in the lipid A biosynthetic pathway in Gram-negative bacteria. The LpxC inhibitor head groups, tail groups and morpholine moiety (if present) are highlighted in grey.
Paper: High susceptibility of MDR and XDR Gram-negative pathogens to biphenyl-diacetylene-based difluoromethyl-allo-threonyl-hydroxamate LpxC inhibitors. Marie Titecat, et al. J Antimicrob Chemother. 2016 Oct;71(10):2874-2882. PMC5031916, F1
Pathway figure: Antibiotics targeting LpxC in the lipid A biosynthetic pathway in Gram-negative bacteria
